Beta-globin gene expression regulation
Organism: Homo sapiens. WikiPathways WP5606.
Classified as: erythrocyte; erythroid lineage cell; sickle cell anemia; disease pathway; anemia

Cis- and trans-acting regulators shape gene expression within the β-globin cluster. The LDB1 complex (LDB1/LMO2/GATA1/TAL1) binds both the locus control region (LCR) and globin promoters, promoting chromatin looping to activate these genes—interactions that may be influenced by cis-acting variants linked to HbS haplotypes. Across the HBB gene cluster and its surrounding regions, BCL11A and ZBTB7A (LRF) binding sites are present, represented by red and blue stars. Each of these transcription factors recruits its own NuRD complex. MYB regulates HbF expression directly and also indirectly through KLF1 and BCL11A. Repression of the HbF genes is indicated by dashed lines.

Inspired by figure 1 in Habara et al. (2017).

Interactions:
- MYB -> KLF1
- MYB -| Fetal hemoglobin (HBG2, HBG1) (dashed line)
- KLF1 -> BCL11A:GATA1:FOG1 (ZFPM1) complex
- KLF1 -> Adult hemoglobin (HBD, HBB)
- BCL11A:GATA1:FOG1 (ZFPM1) complex -| Fetal hemoglobin (HBG2, HBG1) (dashed line)
- MTA2:HDAC1:HDAC2:GATAD2B:CHD3:ZBTB7A complex -| Fetal hemoglobin (HBG2, HBG1) (dashed line)
- MTA2:HDAC1:HDAC2:GATAD2B:CHD3:ZBTB7A complex -> Adult hemoglobin (HBD, HBB)
- (NR2C1, NR2C2) -> KDM1A
- (NR2C1, NR2C2) -> PPARGC1A
- (NR2C1, NR2C2) -| Fetal hemoglobin (HBG2, HBG1)
- KDM1A -> DNMT1
- KDM1A -| Fetal hemoglobin (HBG2, HBG1)
- DNMT1 -| Fetal hemoglobin (HBG2, HBG1)
- PPARGC1A -> Fetal hemoglobin (HBG2, HBG1)
- GATA1:TAL1:LMO2:LDB1 complex -> Fetal hemoglobin (HBG2, HBG1)
- GATA1:TAL1:LMO2:LDB1 complex -| Adult hemoglobin (HBD, HBB)
- GATA1:TAL1:LMO2:LDB1 complex binds Locus control region (LCR 1 (HBB-LCR), LCR 2 (HBB-LCR), LCR 3 (HBB-LCR))

Also drawn, without a connecting line: LCR 4 (HBB-LCR); LCR 5 (HBB-LCR)

Genes and proteins (25): KLF1, MYB, BCL11A, GATA1, ZFPM1, NR2C1, NR2C2, PPARGC1A, KDM1A, DNMT1, MTA2, HDAC1, HDAC2, GATAD2B, CHD3, ZBTB7A, HBB-LCR, HBG2, HBG1, HBD, HBB, HBE1, TAL1, LMO2, LDB1

Diagram labels: Legend; BCL11A binding; ZBTB7A binding; Chromosome 11: 5.220 Mb - 5.295 Mb
Notes on components:
- NR2C1: "TR2" in source
- NR2C2: "TR4" in source
- PPARGC1A: "PGC1A" in source
- KDM1A: "LSD1" in source
- ZBTB7A: "LRF" in source
References:
- Habara AH et al. (2017) Fetal hemoglobin in sickle cell anemia: The Arab-Indian haplotype and new therapeutic agents. Am J Hematol. PMID 28736939